CAR T cell cytolytic mechanisms and paracrine effects
Overcoming on-target, off-tumour toxicity of CAR T cell therapy for solid tumours. Christian L. Flugel, et al. Nat Rev Clin Oncol. ;20(1):49-62. PMC10278599, F2

Upon recognition of a tumour-associated antigen (TAA) by a chimeric antigen receptor (CAR) T cell, an immune synapse is formed, followed by CAR T cell activation. Subsequently, cytotoxic granules containing perforin and granzymes are released, with the latter entering the target cell via perforin channels, triggering intrinsic apoptosis by damaging mitochondria and activating caspases,. Additionally, CAR T cells upregulate FAS ligand, which engages the FAS receptor on target cells, triggering the extrinsic pathway of apoptosis and caspase-mediated targeted cell death. Further, CAR T cells release IFNγ and TNF that activate immune cells such as macrophages. CAR T cells might recognize TAAs on non-malignant cells, leading to undesired lysis of healthy tissues. Next-generation CAR T cells can also be equipped with additional effector functions (such as IL-12 secretion) that extend the immune response to include endogenous T cells,. OTOT, on-target, off-tumour toxicity.

Possible Homo sapiens genes, matched automatically to the figure's text: FAS, IFNG, TNF
Possible Mus musculus genes, matched automatically to the figure's text: Fas, Ifng, Tnf
